Akr7a2, aldo-keto reductase family 7, member A2 (aflatoxin aldehyde reductase) (Rattus norvegicus)
============================================================

Lipid-related gene in the LIPID MAPS Proteome Database (LMP012947). Gene ID 171445. UniProt Q8CG45.

Synonyms: Aiar;
Alternate names: aflatoxin B1 aldehyde reductase member 2; rAFAR2; SSA reductase; succinic semialdehyde reductase;
Map Location: 5q36
EC Number: 1.1.1.n11
Biophysicochemical Properties: Kinetic parameters: Note=Has a low KM for succinic semialdehyde.;
Catalytic Activity: 4-hydroxybutanoate + NADP(+) = succinate semialdehyde + NADPH.
Function: Catalyzes the NADPH-dependent reduction of succinic semialdehyde to gamma-hydroxybutyrate. May have an important role in producing the neuromodulator gamma-hydroxybutyrate (GHB). Has broad substrate specificity. Can reduce the dialdehyde protein- binding form of aflatoxin B1 (AFB1) to the non-binding AFB1 dialcohol. Acts as a 2-carboxybenzaldehyde reductase
Similarity: Belongs to the aldo/keto reductase family. Aldo/keto reductase 2 subfamily
Subcellular Location: Golgi apparatus, Golgi stack . Cytoplasm . Note=Its association with the Golgi stack may facilitate secretion of GHB.
Subunit: Homodimer. Heterodimer with AKR7A1
KEGG pathways: Metabolism of xenobiotics by cytochrome P450
Reactome pathways: Aflatoxin activation and detoxification; Biological oxidations; Metabolism
GO function: alditol:NADP+ 1-oxidoreductase activity (IDA); aldo-keto reductase (NADP) activity (NAS)
GO component: Golgi apparatus (IDA); mitochondrion (IEA)
Domains: Aldo/keto reductase; NADP-dependent oxidoreductase domain